HCFC2 (Homo sapiens): relations recorded in Comparative Toxicogenomics Database
Gene-to-gene relations here were derived automatically, often by joining two papers through a shared chemical. They need not mean that one gene acts on the other.

HCFC2 has its expression controlled by INS [PMID 28628672]; NOG [PMID 27188386]; PPARA [PMID 19710929].
HCFC2 is affected by 17beta-hydroxy-5alpha-androstan-3-one [PMID 29581250]; 3-isobutyl-1-methyl-7H-xanthine [PMID 28628672]; CGP 52608 [PMID 28238834]; N(alpha)-methyl-L-tryptophan [PMID 31054353]; Resveratrol [PMID 23557933]; bisphenol A [PMID 28628672]; bisphenol F [PMID 28628672]; butanal [PMID 26079696]; cadmium atom [PMID 35301059]; cisplatin [PMID 27392435]; copper(II) sulfate [PMID 19549813]; crocidolite asbestos [PMID 18687144]; cyclosporin A [PMID 25562108]; dexamethasone [PMID 28628672]; diazinon [PMID 22964155]; dorsomorphin [PMID 27188386]; doxorubicin [PMID 29803840]; ethyl methanesulfonate [PMID 23649840]; indometacin [PMID 28628672]; methyl methanesulfonate [PMID 23649840]; methylarsonous acid [PMID 24625837]; methylmercury chloride [PMID 28001369]; paracetamol [PMID 22230336, 29067470]; pirinixic acid [PMID 19710929]; sunitinib [PMID 31533062].
HCFC2 is affected by urethane [PMID 28818685]; valproic acid [PMID 19136453, 21427059, 23179753, 26272509, 27188386].
HCFC2 is in a complex with RORA.